Adipose tissue insulin sensitivity and macrophage recruitment
Adipose tissue insulin sensitivity and macrophage recruitment. Carrie E McCurdy, et al. Adipocyte. 2013 Jul 1;2(3):135-142. PMC3756101, F1

Figure 1. Insulin-stimulated PI3K signaling in adipocyte and endothelial cells. Insulin binding to the insulin receptor (IR) leads to auto-phosphorylation at tyrosine residues and subsequent recruitment and tyrosine phosphorylation of insulin receptor substrate (IRS) proteins. IRS acts as a docking protein for PI3K and binding by regulatory subunit relieves kinase inhibition and brings the enzyme in close proximity to the phospholipid membrane. PI3K phosphorylates the 3′ site on the inositol ring forming phosphoinosital (3, 4, 5) phosphate (PIP3), which attracts lipid binding proteins, PDK1 and Akt. In adipocytes, activation of Akt is essential for glucose clearance by enhancing signals necessary for GLUT4 translocation to the plasma membrane and for suppression of lipolysis through phosphorylation and activation of phosphodiesterase 3b (PDE3b). Activation of PDE3b leads to inhibition of protein kinase A (PKA) and hormone sensitive lipase (HSL) by depleting cyclic AMP (cAMP). In vascular endothelial cells, activation of Akt by PI3K promotes angiogenesis and nitric oxide (NO) production for vascular tone. Akt also represses the expression of adhesion molecules involved in leukocyte rolling and adhesion to the vascular luminal wall.
